Kinetic measurements of one enzymatic reaction
Pyrococcus horikoshii: Methyltransferases (EC 2.1.1), PH1991 (O57712). Source: Archaeal NSUN6 catalyzes m5C72 modification on a wide-range of specific tRNAs (PMID 30541086).
  forward direction

Reaction: S-Adenosyl-L-methionine + tRNA(Asn)(GUU)-cytosine <-> S-Adenosyl-L-homocysteine + tRNA(Asn)(GUU)-5-methylcytosine (SABIO-RK)